MNXR181287: alcohol dehydrogenase [NAD(P)+]

Reaction: NADH (MNXM10) + (R)-(+)-citronellal (MNXM5387) = (S)-alpha-terpineol (MNXM734480) + NAD(+) (MNXM8)
Not balanced or not checked.
Compounds:
- NADH (MNXM10; chebi:57945), C21H27N7O14P2, charge -2, SMILES NC(=O)C1=CN([C@@H]2O[C@H](COP(=O)([O-])OP(=O)([O-])OC[C@H]3O[C@@H](N4C=NC5=C4N=CN=C5N)[C@H](O)[C@@H]3O)[C@@H](O)[C@H]2O)C=CC1
- (R)-(+)-citronellal (MNXM5387; chebi:299), C10H18O, charge 0, SMILES CC(C)=CCC[C@@H](C)CC=O
- (S)-alpha-terpineol (MNXM734480; chebi:128), C10H18O, charge 0, SMILES CC1=CC[C@@H](C(C)(C)O)CC1
- NAD(+) (MNXM8; chebi:57540), C21H26N7O14P2, charge -1, SMILES NC(=O)C1=CC=C[N+]([C@@H]2O[C@H](COP(=O)([O-])OP(=O)([O-])OC[C@H]3O[C@@H](N4C=NC5=C4N=CN=C5N)[C@H](O)[C@@H]3O)[C@@H](O)[C@H]2O)=C1
EC numbers: 1.1.1.71 (alcohol dehydrogenase [NAD(P)(+)])

The same reaction in each source database:
- ModelSEED rxn35952 (alcohol dehydrogenase [NAD(P)+]; ALCOHOL-DEHYDROGENASE-NADP+-RXN.c.metaexp.CPD-12885_CPD-4887_NAD_NADH; alcohol dehydrogenase [NAD(P)]; alcohol:NAD(P)+ oxidoreductase; aldehyde reductase (NADPH/NADH); retinal reductase): NAD + H+ + (L)-alpha-Terpineol = NADH + (R)-(+)-Citronellal
